Systems investigation of effects of aging
Paradoxical changes in innate immunity in aging: recent progress and new directions. Ruth R. Montgomery, et al. J Leukoc Biol. 2015 Dec;98(6):937-943. PMC4661037, Figure 2

Schematic view of systems investigation integrating multiple components of immune function. Collection of blood or tissue samples from enrolled subjects (older and younger) can be assessed for multiple assays, including DNA polymorphisms and genotyping; phenotyping of surface receptor expression; signaling pathway activity; and ligand-stimulated responses, which may be correlated with clinical parameters of study subjects for a more comprehensive view of immune status. Computational models can be tested and refined in a validation cohort. GWAS, genome-wide association studies; SNP, single nucleotide polymorphism; RNA-seq, RNA sequencing.

Candidate Homo sapiens genes, from OCR of the figure and alias matching: AMACR, FBN1, IRF6, PLXNA3
